A lipid-related gene of Danio rerio (LIPID MAPS Proteome Database).

EC Number: 2.7.1.149
KEGG pathways: Inositol phosphate metabolism; Phosphatidylinositol signaling system; Regulation of actin cytoskeleton
GO function: 1-phosphatidylinositol-5-phosphate 4-kinase activity (IEA); ATP binding (IEA)
GO component: cytoplasm (IEA); membrane (IEA)
Domains: Phosphatidylinositol-4-phosphate 5-kinase; Phosphatidylinositol-4-phosphate 5-kinase, C-terminal; Phosphatidylinositol-4-phosphate 5-kinase, N-terminal domain; Phosphatidylinositol-4-phosphate 5-kinase, core

The entry described above is pip5k2, phosphatidylinositol-4-phosphate 5-kinase, type II (Danio rerio).